# Acyl-[acyl-carrier-protein]--UDP-N-acetylglucosamine O-acyltransferase (gene LPXA, UniProt Q5PD73, HMDBP13854); also called UDP-N-acetylglucosamine acyltransferase

Organism: Salmonella enterica subsp. enterica serovar Paratyphi A str. ATCC 9150
EC: 2.3.1.129
Specific function: Involved in the biosynthesis of lipid A, a phosphorylated glycolipid that anchors the lipopolysaccharide to the outer membrane of the cell.
Domains: Hexapep; (PF00132), Acetyltransf_11 (PF13720)

## Pathways
Cationic antimicrobial peptide (CAMP) resistance (map01503); lipid IV(A) biosynthesis; Lipopolysaccharide biosynthesis (map00540)

## Associated metabolites
Lipopolysaccharide

## Gene Ontology
Biological process: lipid A biosynthetic process
Cellular component: cytoplasm
Molecular function: acyl-[acyl-carrier-protein]-UDP-N-acetylglucosamine O-acyltransferase activity

## References
PMID 15531882